MNXR172347: meprin A

Reaction: Ser-Pro-Phe-Arg (MNXM1099783) + Arg-Pro-Hyp-Gly-Phe (MNXM1099812) = Arg-Pro-Hyp-Gly-Phe-Ser-Pro-Phe-Arg (MNXM1099813) + H2O (WATER)
Not balanced or not checked.
Compounds:
- Ser-Pro-Phe-Arg (MNXM1099783; sabiorkM:30286)
- Arg-Pro-Hyp-Gly-Phe (MNXM1099812; sabiorkM:30319)
- Arg-Pro-Hyp-Gly-Phe-Ser-Pro-Phe-Arg (MNXM1099813; sabiorkM:30320)
- H2O (WATER; mnx:WATER), H2O, charge 0, SMILES [H]O[H]
EC numbers: 3.4.24.18 (meprin A)

The same reaction in each source database:
- SABIO-RK 14488: H2O + Arg-Pro-Hyp-Gly-Phe-Ser-Pro-Phe-Arg = Ser-Pro-Phe-Arg + Arg-Pro-Hyp-Gly-Phe
